membrane dipeptidase
Rhea reaction RHEA:48940

Enzyme classification: EC 3.4.13.19, membrane dipeptidase
Equation: an L-aminoacyl-L-amino acid + H2O = 2 an L-alpha-amino acid
Left side:
- an L-aminoacyl-L-amino acid [L-aminoacyl-L-amino acid zwitterion]: CHEBI:77460; formula C4H6N2O3R2, charge 0; SMILES *[C@H]([NH3+])C(=O)N[C@@H](*)C(=O)[O-]
- H2O [water]: CHEBI:15377; formula H2O, charge 0; SMILES O
Right side:
- 2 x an L-alpha-amino acid [L-α-amino acid zwitterion]: CHEBI:59869; formula C2H4NO2R, charge 0; SMILES *[C@H]([NH3+])C(=O)[O-]
Reaction SMILES (left to right): *[C@H]([NH3+])C(=O)N[C@@H](*)C(=O)[O-].[H]O[H]>>*[C@H]([NH3+])C(=O)[O-].*[C@H]([NH3+])C(=O)[O-]
Status: approved, chemically balanced.
Cross-references: MetaCyc 3.4.13.19-RXN
General form of 7 reaction(s):
- L-cysteinylglycine + H2O = L-cysteine + glycine (RHEA:28783)
- leukotriene D4 + H2O = leukotriene E4 + glycine (RHEA:48616)
- L-threonyl-L-threonine + H2O = 2 L-threonine (RHEA:67360)
- L-threonyl-L-serine + H2O = L-threonine + L-serine (RHEA:67364)
- L-seryl-L-threonine + H2O = L-threonine + L-serine (RHEA:67372)
- glycyl-L-histidine + H2O = L-histidine + glycine (RHEA:67376)
- L-alanyl-L-cysteine + H2O = L-cysteine + L-alanine (RHEA:67380)

Enzymes curated in Swiss-Prot (46 proteins, 34 organisms):
- Bifidobacterium longum (strain NCC 2705): pepD, Dipeptidase (Q8G6Z9; experimental; PMID:17601807)
- Homo sapiens (Human): DPEP1, Dipeptidase 1 (P16444; experimental; PMID:2303490, PMID:32325220); DPEP2, Dipeptidase 2 (Q9H4A9; experimental; PMID:32325220)
- Mus musculus (Mouse): Dpep1, Dipeptidase 1 (P31428; experimental; PMID:12738806, PMID:31442408); Dpep2, Dipeptidase 2 (Q8C255; experimental; PMID:12738806)
- Ovis aries (Sheep): DPEP1, Dipeptidase 1 (P43477; experimental; PMID:8054366)
- Sus scrofa (Pig): DPEP1, Dipeptidase 1 (P22412; experimental; PMID:8045301, PMID:8823187)
- Arthroderma otae (strain ATCC MYA-4605 / CBS 113480) (Microsporum canis): MCYG_02918, Putative dipeptidase MCYG_02918 (C5FK77; by sequence model)
- Aspergillus fumigatus (strain ATCC MYA-4609 / CBS 101355 / FGSC A1100 / Af293) (Neosartorya fumigata): gliJ, Dipeptidase gliJ (Q4WMJ8; by sequence model)
- Aspergillus oryzae (strain ATCC 42149 / RIB 40) (Yellow koji mold): aclJ, Dipeptidase aclJ (Q2UPB0; by sequence model)
- Aspergillus terreus (strain NIH 2624 / FGSC A1156): ataJ, Dipeptidase ataJ (Q0CS61; by sequence model)
- Bos taurus (Bovine): DPEP1, Dipeptidase 1 (Q3SZM7; by similarity)
- Claviceps purpurea (strain 20.1) (Ergot fungus) (Sphacelia segetum): tcpJ, Dipeptidase tcpJ (M1VV65; by sequence model)
- Clonostachys rogersoniana: verJ, Dipeptidase verJ (A0A1U9YI27; by similarity)
- Coccidioides posadasii (strain C735) (Valley fever fungus): CPC735_014430, Putative dipeptidase CPC735_014430 (C5PCN6; by sequence model); CPC735_015490, Putative dipeptidase CPC735_015490 (C5PCZ0; by sequence model)
- Coccidioides posadasii (strain RMSCC 757 / Silveira) (Valley fever fungus): CPSG_01350, Putative dipeptidase CPSG_01350 (E9CV02; by sequence model); CPSG_03667, Putative dipeptidase CPSG_03667 (E9D269; by sequence model)
- Fusarium vanettenii (strain ATCC MYA-4622 / CBS 123669 / FGSC 9596 / NRRL 45880 / 77-13-4) (Fusarium solani subsp. pisi): NECHADRAFT_87110, Putative dipeptidase NECHADRAFT_87110 (C7ZIE1; by sequence model)
- Lactobacillus helveticus (Lactobacillus suntoryeus): pepDA, Dipeptidase A (Q48558)
- Lactococcus lactis subsp. lactis (strain IL1403) (Streptococcus lactis): pepDB, Probable dipeptidase B (Q9CFC3); pepDA, Probable dipeptidase A (Q9CIV4)
- Latilactobacillus sakei (Lactobacillus sakei): Probable dipeptidase (Q48841)
- Leptosphaeria maculans (Blackleg fungus) (Phoma lingam): sirJ, Dipeptidase sirJ (Q6Q886; by sequence model)
- Nannizzia gypsea (strain ATCC MYA-4604 / CBS 118893) (Arthroderma gypseum): MGYG_00085, Putative dipeptidase MGYG_00085 (E5R2Q7; by sequence model)
- Oryctolagus cuniculus (Rabbit): DPEP1, Dipeptidase 1 (P31429; by similarity)
- Penicillium shearii (Eupenicillium shearii): kpbK, Dipeptidase kpbK (P9WED2; by sequence model)
- Rattus norvegicus (Rat): Dpep1, Dipeptidase 1 (P31430; by similarity); Dpep2, Dipeptidase 2 (Q5M872; by similarity)
- Salmonella dublin: pipD, Probable dipeptidase (O85304)
- Schizosaccharomyces pombe (strain 972 / ATCC 24843) (Fission yeast): SPAC3A11.10c, Uncharacterized dipeptidase C3A11.10c (O14124; by sequence model); SPCC965.12, Uncharacterized dipeptidase C965.12 (O59832; by sequence model)
- Streptococcus pyogenes serotype M1: pepDB, Probable dipeptidase B (Q99XS1); pepDA, Probable dipeptidase A (Q9A0M0)
- Streptococcus pyogenes serotype M18 (strain MGAS8232): pepDB, Probable dipeptidase B (Q8NZ57); pepDA, Probable dipeptidase A (Q8P1N3)
- Streptococcus pyogenes serotype M3 (strain ATCC BAA-595 / MGAS315): pepDA, Probable dipeptidase A (P0DD24); pepDB, Probable dipeptidase B (P0DD26)
- Streptococcus pyogenes serotype M3 (strain SSI-1): pepDA, Probable dipeptidase A (P0DD25); pepDB, Probable dipeptidase B (P0DD27)
- Streptococcus pyogenes serotype M6 (strain ATCC BAA-946 / MGAS10394): pepDB, Probable dipeptidase B (Q5X9M0); pepDA, Probable dipeptidase A (Q5XD16)
- Talaromyces stipitatus (strain ATCC 10500 / CBS 375.48 / QM 6759 / NRRL 1006) (Penicillium stipitatum): TSTA_079200, Putative dipeptidase TSTA_079200 (B8LWT1; by sequence model)
- Trichophyton mentagrophytes (strain ATCC MYA-4681 / CBS 112371) (Arthroderma benhamiae): ARB_02715, Putative dipeptidase ARB_02715 (D4B2N2; by sequence model)
- Trichophyton verrucosum (strain HKI 0517): TRV_05564, Putative dipeptidase TRV_05564 (D4DEJ7; by sequence model)
- Uncinocarpus reesii (strain UAMH 1704) (Gymnoascus siglerae): UREG_03382, Putative dipeptidase UREG_03382 (C4JQN7; by sequence model)

Literature: PMID:17601807
